Pathway figure: Biliverdin Reductase A in the Regulation of Insulin Signaling in Metabolic and Neurodegenerative Diseases: An Update
Paper: Role of Biliverdin Reductase A in the Regulation of Insulin Signaling in Metabolic and Neurodegenerative Diseases: An Update. Flavia Agata Cimini, et al. Int J Mol Sci. 2022 May;23(10):5574. PMC9141761, F2
Text mining of the figure suggests these Homo sapiens genes: BACE1, APP, IRS1

Caption: Hypothesized mechanism through which impairment of BVR-A links brain insulin resistance with increased Aβ production in Alzheimer disease (AD). Under physiological conditions insulin receptor (IR) phosphorylates biliverdin reductase-A (BVR-A) on tyrosine (Y) residues promoting BVR-A kinase activity and scaffold functions. Through these activities BVR-A regulates the activation of insulin signalling. Moreover, BVR-A activation plays a critical role in the inhibition of beta secretase 1 (BACE1) recycling to the plasma membrane. The proposed path probably occurs at the level of the early endosomes where casein kinase 1(CK1)-mediated Ser phosphorylation of BACE1 favors BACE1 recycling to plasma membrane. Under physiological conditions, BVR-A inhibits CK1 activity, thus preventing the phosphorylation of BACE1 and the subsequent recycling at plasma membrane. Conversely, during the progression of Alzheimer disease (AD) pathology the increase of oxidative stress leads to reduced BVR-A Tyr phosphorylation and increased BVR-A nitration (3-NT) that (1) impairs the activation of the insulin signalling pathway and in parallel (2) promotes CK1-mediated BACE1 recycling at the plasma membrane, where BACE1 cleaves amyloid precursor protein (APP), leading to increased beta amyloid (Aβ) production. In turn, as in a vicious cycle, increased Aβ oligomers trigger the elevation of oxidative and nitrosative stress levels, which further impair BVR-A. Arrows: activation; lines: inhibition. Red arrows/lines, molecular pathways activated during AD.
